Emerging roles of FOXK2 in cancers and metabolic disorders
Emerging roles of FOXK2 in cancers and metabolic disorders. Xiaoke Xing, et al. Front Oncol. 2024;14(NA). PMC11089157, F5

FOXK2 facilitates recruitment of various co-inhibitory or co-activating complexes for transcriptional regulation of its downstream target gene FOXK2 recruits NuRD, SIN3A, NCoR/SMRT, and REST/CoREST to cooperatively impede the expression of HIFβ and EZH2. Additionally, it collaborates with SIN3A/HDAC to synergistically inhibit the expression of ATGs. Furthermore, FOXK2 recruits ASXL/BAP1 to collaboratively suppress the expression of VHL, SOC1/2, TXINP, and other genes participating in cellular metabolism and proliferation. In contrast, FOXK2 recruits AP-1 to activate the expression of AP-1-dependent target genes. Moreover, it recruits phosphorylated DVL to induce the expression of Wnt-related genes, ultimately activating the Wnt signaling pathway

Possible Homo sapiens genes, matched automatically to the figure's text: FOXK2, EZH2, REST, SIN3A, BAP1, VHL, TXNIP
